EC 4.2.3.155: 2-epi-valiolone synthase

Reaction catalysed:
- D-sedoheptulose 7-phosphate = 2-epi-valiolone + phosphate
Comments:
- The enzyme, characterized from the bacteria Actinosynnema mirum and Stigmatella aurantiaca DW4/3-1, produces 2-epi-valiolone, which is believed to function as a precursor in aminocyclitol biosynthesis. cf. EC 4.2.3.152 and EC 4.2.3.154.
Class: Lyases (EC 4.-.-.-) > Carbon-oxygen lyases (EC 4.2.-.-) > Acting on phosphates (EC 4.2.3.-)
Rhea reactions: D-sedoheptulose 7-phosphate = 2-epi-valiolone + phosphate (RHEA:49564)
Cofactors recorded on its proteins: NAD(+) (2), Co(2+) (2), Zn(2+) (2)

Swiss-Prot proteins (2 in 2 organisms):
- Actinosynnema mirum (strain ATCC 29888 / DSM 43827 / JCM 3225 / NBRC 14064 / NCIMB 13271 / NRRL B-12336 / IMRU 3971 / 101): Amir_2000 (C6WFL3)
- Allostigmatella aurantiaca (strain DW4/3-1) (Stigmatella aurantiaca): STAUR_3140 (Q08VU0)
